Organism: Homo sapiens
Source: GPCRdb, functional category of intercellular communication
Parent category: receptor

Members (55):
1. OR4A15, OR4A16, OR4A47, OR4A5, OR4A8, OR4B1, OR4C11, OR4C12, OR4C13, OR4C15, OR4C16, OR4C3, OR4C45, OR4C46, OR4C5, OR4C6, OR4D1, OR4D10, OR4D11, OR4D2, OR4D5, OR4D6, OR4D9, OR4E1, OR4E2, OR4F15, OR4F17, OR4F21, OR4F3, OR4F4, OR4F5, OR4F6, OR4K1, OR4K13, OR4K14, OR4K15, OR4K17, OR4K2, OR4K3, OR4K5, OR4L1, OR4M1, OR4M2, OR4M2B, OR4N2, OR4N4, OR4N4C, OR4N5, OR4P4, OR4Q2
2. OR4Q3, OR4S1, OR4S2, OR4X1, OR4X2

Category: class o2 tetrapod specific odorant odorant odorant family 4